S-adenosyl-L-methionine biosynthesis in Methanococcus maripaludis (strain C6 / ATCC BAA-1332)

Class: Amino-acid biosynthesis

Member: 5'-deoxyadenosine deaminase, gene dadD (MmarC6_1183), UniProt A9A9H3, EC 3.5.4.41, 3.5.4.31, 3.5.4.4, 3.5.4.28
  5'-deoxyadenosine + H2O + H(+) => 5'-deoxyinosine + NH4(+) [RHEA:42892]
  S-adenosyl-L-homocysteine + H2O + H(+) => S-inosyl-L-homocysteine + NH4(+) [RHEA:20716]
  S-methyl-5'-thioadenosine + H2O + H(+) => S-methyl-5'-thioinosine + NH4(+) [RHEA:25025]
  adenosine + H2O + H(+) => inosine + NH4(+) [RHEA:24408]
  Cofactors: Zn(2+)
  Evidence for the pathway: by sequence model

Sub-pathway: S-adenosyl-L-methionine from L-methionine
Step 1 of 1: S-adenosylmethionine synthase, gene mat (MmarC6_1031), UniProt A9A923, EC 2.5.1.6
  L-methionine + ATP + H2O = S-adenosyl-L-methionine + phosphate + diphosphate [RHEA:21080]
  Cofactors: Mg(2+)
  Function: Catalyzes the formation of S-adenosylmethionine from methionine and ATP.
  Evidence for the pathway: by sequence model
